2-hydroxyisobutyramide (cpd32576) in ModelSEED biochemistry

formula C4H9NO2, charge 0, mass 103.121; SMILES CC(C)(O)C(N)=O; InChIKey DRYMMXUBDRJPDS-UHFFFAOYSA-N

MetaCyc CPD-19042

Consumed in:
- 2-hydroxyisobutyramide <=> H2O + Acetone cyanhydrin (rxn42644)
- H2O + 2-hydroxyisobutyramide => NH3 + 2-hydroxy-2-methylpropanoate (rxn48481)